molybdopterin-synthase adenylyltransferase
Rhea reaction RHEA:43616

Enzyme classification: EC 2.7.7.80, molybdopterin-synthase adenylyltransferase
Equation: [molybdopterin-synthase sulfur-carrier protein]-C-terminal Gly-Gly + ATP + H(+) = [molybdopterin-synthase sulfur-carrier protein]-C-terminal Gly-Gly-AMP + diphosphate
Left side:
- [molybdopterin-synthase sulfur-carrier protein]-C-terminal Gly-Gly: GENERIC:12202; reactive part C-terminal Gly-Gly residue (CHEBI:90778)
- ATP [ATP(4−)]: CHEBI:30616; formula C10H12N5O13P3, charge -4; SMILES Nc1ncnc2c1ncn2[C@@H]1O[C@H](COP(=O)([O-])OP(=O)([O-])OP(=O)([O-])[O-])[C@@H](O)[C@H]1O
- H(+) [hydron]: CHEBI:15378; formula H, charge 1; SMILES [H+]
Right side:
- [molybdopterin-synthase sulfur-carrier protein]-C-terminal Gly-Gly-AMP: GENERIC:12159; reactive part C-terminal Gly-Gly-AMP (CHEBI:90618)
- diphosphate [diphosphate(3−)]: CHEBI:33019; formula HO7P2, charge -3; SMILES O=P([O-])([O-])OP(=O)([O-])O
Reaction SMILES (left to right): *NCC(=O)NCC(=O)[O-].NC1=NC=NC2=C1N=CN2[C@@H]1O[C@H](COP(=O)([O-])OP(=O)([O-])OP(=O)([O-])[O-])[C@@H](O)[C@H]1O.[H+]>>*NCC(=O)NCC(=O)OP(=O)([O-])OC[C@H]1O[C@@H](N2C=NC3=C2N=CN=C3N)[C@H](O)[C@@H]1O.O=P([O-])([O-])OP(=O)([O-])O
Status: approved, chemically balanced.
Gene Ontology function: GO:0061605 molybdopterin-synthase adenylyltransferase activity
Cross-references: EcoCyc RXN-11361; MetaCyc RXN-11361; KEGG R07459
Specific form of: [protein]-C-terminal Gly-Gly + ATP + H(+) = [protein]-C-terminal Gly-Gly-AMP + diphosphate (RHEA:56096)

Enzymes curated in Swiss-Prot (46 proteins, 44 organisms):
- Escherichia coli (strain K12): moeB, Molybdopterin-synthase adenylyltransferase (P12282; experimental; PMID:11463785)
- Homo sapiens (Human): MOCS3, Adenylyltransferase and sulfurtransferase MOCS3 (O95396; experimental; PMID:15073332, PMID:17459099, PMID:18650437, PMID:22453920)
- Thermus thermophilus (strain ATCC BAA-163 / DSM 7039 / HB27): ttuC, Sulfur carrier protein adenylyltransferase (Q72J02; experimental; PMID:19037260)
- Aedes aegypti (Yellowfever mosquito) (Culex aegypti): AAEL004607, Adenylyltransferase and sulfurtransferase MOCS3 (Q17CA7; by sequence model)
- Anopheles gambiae (African malaria mosquito): AGAP001737, Adenylyltransferase and sulfurtransferase MOCS3 (Q7PY41; by sequence model)
- Arabidopsis thaliana (Mouse-ear cress): MOCS3, Adenylyltransferase and sulfurtransferase MOCS3 (Q9ZNW0; by sequence model)
- Aspergillus clavatus (strain ATCC 1007 / CBS 513.65 / DSM 816 / NCTC 3887 / NRRL 1 / QM 1276 / 107): uba4, Adenylyltransferase and sulfurtransferase uba4 (A1CAZ7; by sequence model)
- Aspergillus fischeri (strain ATCC 1020 / DSM 3700 / CBS 544.65 / FGSC A1164 / JCM 1740 / NRRL 181 / WB 181) (Neosartorya fischeri): uba4, Adenylyltransferase and sulfurtransferase uba4 (A1DED8; by sequence model)
- Aspergillus fumigatus (strain ATCC MYA-4609 / CBS 101355 / FGSC A1100 / Af293) (Neosartorya fumigata): uba4, Adenylyltransferase and sulfurtransferase uba4 (Q4WV19; by sequence model)
- Aspergillus fumigatus (strain CBS 144.89 / FGSC A1163 / CEA10) (Neosartorya fumigata): uba4, Adenylyltransferase and sulfurtransferase uba4 (B0Y0P7; by sequence model)
- Aspergillus nidulans (strain FGSC A4 / ATCC 38163 / CBS 112.46 / NRRL 194 / M139) (Emericella nidulans): uba4, Adenylyltransferase and sulfurtransferase uba4 (O59954; by sequence model)
- Aspergillus niger (strain ATCC MYA-4892 / CBS 513.88 / FGSC A1513): uba4, Adenylyltransferase and sulfurtransferase uba4 (A2R3H4; by sequence model)
- Aspergillus oryzae (strain ATCC 42149 / RIB 40) (Yellow koji mold): uba4, Adenylyltransferase and sulfurtransferase uba4 (Q2TWN3; by sequence model)
- Aspergillus terreus (strain NIH 2624 / FGSC A1156): uba4, Adenylyltransferase and sulfurtransferase uba4 (Q0CFD4; by sequence model)
- Bacillus subtilis (strain 168): moeB, Molybdopterin-synthase adenylyltransferase (O31702)
- Bos taurus (Bovine): MOCS3, Adenylyltransferase and sulfurtransferase MOCS3 (A1A4L8; by sequence model)
- Caenorhabditis briggsae: moc-3, Adenylyltransferase and sulfurtransferase MOCS3 (A8WRE3; by sequence model)
- Caenorhabditis elegans: moc-3, Adenylyltransferase and sulfurtransferase MOCS3 (O44510; by sequence model)
- Culex quinquefasciatus (Southern house mosquito) (Culex pungens): CPIJ001621, Adenylyltransferase and sulfurtransferase MOCS3 (B0W377; by sequence model)
- Danio rerio (Zebrafish) (Brachydanio rerio): mocs3, Adenylyltransferase and sulfurtransferase MOCS3 (Q8AWD2; by sequence model)
- Dictyostelium discoideum (Social amoeba): mocs3, Adenylyltransferase and sulfurtransferase MOCS3 (Q55FS0; by sequence model)
- Drosophila ananassae (Fruit fly): Uba4, Adenylyltransferase and sulfurtransferase MOCS3 (B3MLX7; by sequence model)
- Drosophila grimshawi (Hawaiian fruit fly) (Idiomyia grimshawi): Uba4, Adenylyltransferase and sulfurtransferase MOCS3 (B4JBC4; by sequence model)
- Drosophila melanogaster (Fruit fly): Mocs3, Adenylyltransferase and sulfurtransferase MOCS3 (Q9VLJ8; by sequence model)
- Drosophila mojavensis (Fruit fly): Uba4, Adenylyltransferase and sulfurtransferase MOCS3 (B4KI53; by sequence model)
- Drosophila persimilis (Fruit fly): Uba4, Adenylyltransferase and sulfurtransferase MOCS3 (B4GKQ3; by sequence model)
- Drosophila pseudoobscura pseudoobscura (Fruit fly): GA24966, Adenylyltransferase and sulfurtransferase MOCS3-1 (B5DS72; by sequence model); GA12041, Adenylyltransferase and sulfurtransferase MOCS3-2 (Q29PG5; by sequence model)
- Drosophila sechellia (Fruit fly): Uba4, Adenylyltransferase and sulfurtransferase MOCS3 (B4HYP0; by sequence model)
- Drosophila virilis (Fruit fly): Uba4, Adenylyltransferase and sulfurtransferase MOCS3 (B4LRB9; by sequence model)
- Drosophila willistoni (Fruit fly): Uba4, Adenylyltransferase and sulfurtransferase MOCS3 (B4N7R4; by sequence model)
- Drosophila yakuba (Fruit fly): Uba4, Adenylyltransferase and sulfurtransferase MOCS3 (B4NXF7; by sequence model)
- Gracilaria tenuistipitata var. liui (Red alga): moeB, Probable molybdopterin-synthase adenylyltransferase (Q6B908)
- Haemophilus influenzae (strain ATCC 51907 / DSM 11121 / KW20 / Rd): moeB, Molybdopterin-synthase adenylyltransferase (P45211)
- Mus musculus (Mouse): Mocs3, Adenylyltransferase and sulfurtransferase MOCS3 (A2BDX3; by sequence model)
- Ogataea parapolymorpha (strain ATCC 26012 / BCRC 20466 / JCM 22074 / NRRL Y-7560 / DL-1) (Yeast) (Hansenula polymorpha): UBA4, Adenylyltransferase and sulfurtransferase uba4 (W1QET1; by similarity)
- Oryza sativa subsp. japonica (Rice): MOCS3, Adenylyltransferase and sulfurtransferase MOCS3 (A3ACF3; by sequence model)
- Porphyra purpurea (Red seaweed) (Ulva purpurea): moeB, Probable molybdopterin-synthase adenylyltransferase (P51335)
- Pyricularia oryzae (strain 70-15 / ATCC MYA-4617 / FGSC 8958) (Rice blast fungus) (Magnaporthe oryzae): UBA4, Adenylyltransferase and sulfurtransferase uba4 (A4RPM5; by sequence model)
- Pyropia yezoensis (Susabi-nori) (Porphyra yezoensis): moeB, Probable molybdopterin-synthase adenylyltransferase (Q1XDF1)
- Salmonella typhimurium (strain LT2 / SGSC1412 / ATCC 700720): moeB, Molybdopterin-synthase adenylyltransferase (Q56067)
- Sclerotinia sclerotiorum (strain ATCC 18683 / 1980 / Ss-1) (White mold) (Whetzelinia sclerotiorum): uba4, Adenylyltransferase and sulfurtransferase uba4 (A7F582; by sequence model)
- Sus scrofa (Pig): MOCS3, Adenylyltransferase and sulfurtransferase MOCS3 (A5GFZ6; by sequence model)
- Xenopus laevis (African clawed frog): mocs3, Adenylyltransferase and sulfurtransferase MOCS3 (Q58E95; by sequence model)
- Zea mays (Maize): MOCS3-2, Adenylyltransferase and sulfurtransferase MOCS3-2 (B4FAT0; by sequence model); MOCS3-1, Adenylyltransferase and sulfurtransferase MOCS3-1 (B6TNK6; by sequence model)

Literature: PMID:15910006, PMID:11463785
